Reaction class: N1x-N1y:*-C1a:C1x+C1x-C1x+C1x
KEGG reaction class RC02248 (atom-type changes at the reaction centre, the different atoms and the matched atoms)

Substrate-product pairs:
- Galanthamine / Norgalanthamine

Reactions:
- Norgalanthamine + S-Adenosyl-L-methionine <=> Galanthamine + S-Adenosyl-L-homocysteine (R08441)

Pathways:
- Isoquinoline alkaloid biosynthesis (rn00950)
- Biosynthesis of secondary metabolites (rn01110)
